EC 2.4.2.8: hypoxanthine phosphoribosyltransferase (BRENDA) (part 8 of 13)

Specific activity:
- HPRT activity in HPRT-deficient MN9D mutant cells, overview; Homo sapiens [Ceballos-Picot 2009]
- enzyme activity in erythrocyte lysate in presence or absence of Pb2+, overview; Homo sapiens, Rattus norvegicus [Baranowska-Bosiacka 2009]
- kinetic analysis and determination of catalytic efficiencies in the forward and reverse reaction for the wild-type and diverse mutant enzymes, overview; Trypanosoma cruzi [Medrano 2003]
- kinetics; Schistosoma mansoni, Leishmania donovani, Homo sapiens, Tritrichomonas suis [Yuan 1990, Jardim 1997, Xu 1997, Munagala 1998b]
- kinetics in forward and reverse reaction; Tritrichomonas suis, Trypanosoma cruzi [Munagala 1998a, Lee 2001]
- 0.0000021-0.0000072 µmol/min/mg (purified native enzyme); Plasmodium falciparum [Mbewe 2007]
- 0.00016 µmol/min/mg (F199C mutant erythrocytes); Homo sapiens [Ea 2009]
- 0.0002-0.00029 µmol/min/mg (wild-type erythrocytes); Homo sapiens [Ea 2009]
- 0.0007 µmol/min/mg (enzyme activity in erythrocytes, pH 8.8, 25°C); Tursiops truncatus [Lopez-Cruz 2016]
- 0.0008 µmol/min/mg (wild-type MN9D cells); Homo sapiens [Ceballos-Picot 2009]
- 0.00085 µmol/min/mg (pH 9.0, 37°C, hypoxanthine phosphoribosyltransferase activity); Methanococcus voltae [Bowen 1996]
- 0.0021 µmol/min/mg (enzyme activity in erythrocytes, pH 8.8, 25°C); Homo sapiens [Lopez-Cruz 2016]
- 0.0027 µmol/min/mg (pH 9.0, 37°C, guanine phosphoribosyltransferase activity); Methanococcus voltae [Bowen 1996]
- 0.032 µmol/min/mg (purified recombinant chimeric enzyme DS1, substrate guanine); Homo sapiens, Plasmodium falciparum [Sujay Subbayya 2000]
- 0.108 µmol/min/mg (substrate xanthine); Cryptosporidium parvum [Doyle 1998]
- 0.147 µmol/min/mg (purified recombinant chimeric enzyme DS1, substrate xanthine); Homo sapiens, Plasmodium falciparum [Sujay Subbayya 2000]
- 0.226 µmol/min/mg (purified recombinant chimeric enzyme DS1, substrate hypoxanthine); Homo sapiens, Plasmodium falciparum [Sujay Subbayya 2000]
- 0.27 µmol/min/mg (purified recombinant enzyme, substrate allopurinol, pH 8.0); Homo sapiens [Keough 1999]
- 0.28 µmol/min/mg (substrate hypoxanthine); Cryptosporidium parvum [Doyle 1998]
- 0.346 µmol/min/mg (substrate guanine); Cryptosporidium parvum [Doyle 1998]
- 0.39 µmol/min/mg (purified enzyme, reverse reaction); Bos taurus [Flaks 1963]
- 0.4 µmol/min/mg (purified recombinant enzyme, substrate guanine); Mycobacterium tuberculosis [Biazus 2009]
- 0.47 µmol/min/mg (substrate guanosine, pH 8.0, 50°C, with 2.4 mM Mg2+); Zobellia galactanivorans [Acosta 2020]
- 0.53 µmol/min/mg (substrate hypoxanthine, pH 7.0, 50°C, with 2.4 mM Mg2+); Zobellia galactanivorans [Acosta 2020]
- 0.57-0.76 µmol/min/mg (recombinant enzyme, reverse reaction); Homo sapiens [Xu 1997]
- 0.65 µmol/min/mg (purified enzyme); Artemia sp. [Montero 1991]
- 1.4 µmol/min/mg (purified recombinant enzyme, substrate hypoxanthine, pH 8.0); Plasmodium falciparum [Keough 1999]
- 1.44 µmol/min/mg (purified recombinant enzyme, substrate hypoxanthine); Mycobacterium tuberculosis [Biazus 2009]
- 1.45 µmol/min/mg (purified recombinant enzyme, substrate hypoxanthine, in presence of 0.008 mM IMP, after 6 h); Plasmodium falciparum [Raman 2005]
- 1.8 µmol/min/mg (purified recombinant enzyme); Caldanaerobacter subterraneus subsp. tengcongensis [Chen 2003]
- 11.9 µmol/min/mg (purified recombinant enzyme, substrate hypoxanthine); Homo sapiens [Sujay Subbayya 2000]
- 13.25 µmol/min/mg (substrate guanine); Schistosoma mansoni [Dovey 1986]
- 17.5 µmol/min/mg (purified enzyme, erythrocytes); Homo sapiens [Olsen 1978, Olsen 1977]
- 21-23 µmol/min/mg (recombinant enzyme, forward reaction); Homo sapiens [Xu 1997]
- 2130 µmol/min/mg (substrate IMP, crude cell extract, pH 7.5, temperature not specified in the publication); Haloferax volcanii [Stuer-Lauridsen 1998]
- 2340 µmol/min/mg (substrate IMP, crude cell extract, pH 7.5, temperature not specified in the publication); Halobacterium salinarum [Stuer-Lauridsen 1998]
- 2450 µmol/min/mg (substrate GMP, crude cell extract, pH 7.5, temperature not specified in the publication); Haloferax volcanii [Stuer-Lauridsen 1998]
- 25.8 µmol/min/mg (purified recombinant enzyme, substrate guanine); Homo sapiens [Sujay Subbayya 2000]
- 2524 µmol/min/mg (purified enzyme in phosphate buffer, pH 7.4, 25°C); Mycobacterium tuberculosis [Eng 2017]
- 27 µmol/min/mg (purified recombinant enzyme, substrate hypoxanthine, pH 8.0); Homo sapiens [Keough 1999]
- 3 µmol/min/mg (about, purified enzyme); Mus musculus [Hughes 1975]
- 3 µmol/min/mg (purified recombinant enzyme, substrates allopurinol and xanthine, pH 8.0); Plasmodium falciparum [Keough 1999]
- 46 µmol/min/mg (purified recombinant enzyme, substrate guanine, pH 8.0); Homo sapiens [Keough 1999]
- 5.22 µmol/min/mg (purified recombinant enzyme, substrate hypoxanthine, in presence of 0.038 mM IMP, after 48 h); Plasmodium falciparum [Raman 2005]
- 5.4 µmol/min/mg (purified enzyme, substrate hypoxanthine); Schistosoma mansoni [Yuan 1990]
- 5.4 µmol/min/mg (purified recombinant enzyme, substrate guanine, pH 8.0); Plasmodium falciparum [Keough 1999]
- 5.75 µmol/min/mg; Schizosaccharomyces pombe [Nagy 1977]
- 5.9 µmol/min/mg (recombinant enzyme, substrate hypoxanthine); Schistosoma mansoni [Yuan 1990]
- 66.5 µmol/min/mg (purified enzyme); Streptomyces cyanogenus [Ohe 1980]
- 698.1 µmol/min/mg (purified enzyme, method 1); Gallus gallus [Veres 1985]
- 7.6 µmol/min/mg (purified enzyme, substrate guanine); Schistosoma mansoni [Yuan 1990]
- 705 µmol/min/mg (purified enzyme, immunopurification); Gallus gallus [Veres 1985]
- 8.1 µmol/min/mg (recombinant enzyme, substrate guanine); Schistosoma mansoni [Yuan 1990]
- 870 µmol/min/mg (substrate GMP, crude cell extract, pH 7.5, temperature not specified in the publication); Halobacterium salinarum [Stuer-Lauridsen 1998]
- 9 µmol/min/mg (purified enzyme, brain); Cricetulus griseus [Olsen 1978, Olsen 1974]
- 9.25 µmol/min/mg (substrate hypoxanthine); Schistosoma mansoni [Dovey 1986]

Function:
- crystal structures of the enzyme in complex with GMP and IMP and with three acyclic nucleoside phosphonate (ANP) inhibitors are determined. Structure comparisons, overview. One of the most important interactions between a 6-oxopurine PRT and the nucleoside monophosphate is the hydrogen bond between the 6-oxo group and a highly conserved lysine side-chain, K145 in TbrHGPRT. This bond is critical in discriminating the 6-oxopurine from a 6-aminopurine, such as adenine; Trypanosoma brucei brucei [Teran 2016]
- crystals of enzyme-diphosphate-GMP complex are used for structure determination, detailed overview; Mycobacterium tuberculosis [Eng 2017]
- determination of primary (1-14C and 9-15N) and secondary (1-3H and 7-15N) intrinsic kinetic isotope effect (KIE) values for PfHGXPRT, mass spectrometry. Intrinsic isotope effects contain information for understanding enzymatic transition state properties. The transition state of PfHGXPRT is explored by matching KIE values predicted from quantum mechanical calculations to the intrinsic values determined experimentally. This approach provides information about PfHGXPRT transition state bond lengths, geometry, and atomic charge distribution. The transition state structure of PfHGXPRT is determined in the physiological direction of addition of ribose 5-phosphate to hypoxanthine by overcoming the chemical instability of PRPP. The transition state for PfHGXPRT forms nucleotides through a well-developed and near-symmetrical DN*AN, SN1-like transition state. Structure comparisons to the human enzyme, overview; Plasmodium falciparum [Ducati 2017]
- identification of a putative dual-domain hypoxanthine-guanine phosphoribosyltransferase (HGPRT)/adenylate kinase (AMPK). ZgHGPRT/AMPK single domain, dual domain 3D structure homology modeling, HGPRT from Leptospira interrogans (PDB ID 4QRI) and AMPK structure from Geobacillus stearothermophilus (PDB ID 1ZIN) are used as templates. ZgHGPRT/AMPK model is complexed with Hyp, PRPP and Mg2+ in the active site of the HGPRT domain, and with AMP, ATP and Mg2+ in the active site of AMPK domain. Essential elements of type I PRTs architecture are found in ZgHGPRT/AMPK amino acid sequence such as diphosphate loop, the flexible loop and PRPP binding domain (including PRPP loop), as well as in the homology model; Zobellia galactanivorans [Acosta 2020]
- isozyme HPGRT-1 structure determination and analysis, active site structure, detailed overview; Schistosoma mansoni [Romanello 2019]
- out of the five active site loops (I, II, III, III', and IV) in PfHGXPRT, loop III' facilitates the closure of the hood over the core domain which is the penultimate step during enzymatic catalysis. Residue Trp181 is important. Molceluar dynamics and simulation, structure-activity analysis, overview; Plasmodium falciparum [Roy 2016]
- evolution (adenylate kinase (EC 2.7.4.3, AMPK) belongs to nucleoside-5'-monophosphate kinase (NMPK) family. ZgHGPRT/AMPK belongs to class I PRTs, which display a conserved 13-residue fingerprint region (PRPP binding-motif) in their amino acid sequence); Zobellia galactanivorans [Acosta 2020]
- evolution (four substitutions are identified in the region of the active site between SmHGPRT and human HGPRT: Ile149Met, Pro176Arg, Val189Ile, and Arg192Lys); Schistosoma mansoni [Romanello 2019]
- malfunction (HPRT deficiency influences early developmental processes controlling the dopaminergic phenotype, and is involved in Lesch-Nyhan disease pathogenesis); Homo sapiens [Ceballos-Picot 2009]
- malfunction (a deficiency in HPRT activity leads to overproduction of uric acid, hyperuricemia, with gouty arthritis, nephrolithiasis, and mild neurologic symptoms. According to the degree of enzymatic deficiency, a large spectrum of neurologic features can also be observed, ranging from mild or no neurologic involvement to complete Lesch-Nyhan disease); Homo sapiens [Ea 2009]
- malfunction (complete deficiency of hypoxanthine-guanine phosphoribosyltransferase causes the Lesch-Nyhan disease, a genetic disorder associated with motor and psychiatric disturbance and self-injurious behaviour, the role of serotonin receptor 2C, HTR2C, might be involved, overview); Mus musculus [Bertelli 2009]
- malfunction (deletion of the HGPRT gene (DELTAhgprt) in the model organism Mycobacterium smegmatis confirms that this enzyme is not essential for Mycobacterium smegmatis' growth); Mycolicibacterium smegmatis [Knejzlik 2020]
- malfunction (enzyme knockdown causes a marked switch from neuronal to glial gene expression and dysregulates expression of Sox2 and its regulator, genes vital for stem cell pluripotency and for the neuronal/glial cell fate decision. In addition, enzyme deficiency dysregulates many cellular functions controlling cell cycle and proliferation mechanisms, RNA metabolism, DNA replication and repair, replication stress, lysosome function, membrane trafficking, signaling pathway for platelet activation multiple neurotransmission systems and sphingolipid, sulfur and glycan metabolism); Mus musculus [Kang 2013]
- malfunction (mutations in the gene encoding the purine biosynthetic enzyme HPRT cause the resulting intractable and largely untreatable neurological impairment of Lesch-Nyhan disease. The disorder is associated with a defect in basal ganglia DA pathways, phenotype mechanisms analysis in human embryonic carcinoma neurogenesis model, overview); Homo sapiens [Guibinga 2010]
- malfunction (the Lesch-Nyhan disease (LND) is a rare X-linked inherited neurogenetic disorder of purine metabolism in which the enzyme hypoxanthine-guanine phosphoribosyltransferase (HGprt) is defective. The role of the amyloid precursor protein (APP) gene in neuropathology is associated with HGprt-deficiency in LND. Classical features of LND include hyperuricemia and its sequelae (gout, nephrolithiasis, and tophi), motor disability (dystonia, chorea, and spasticity), intellectual impairment, and self-injurious behaviors such as self-biting, self-hitting, eye poking, and others. Self-injurious behavior is universal in LND. It usually emerges before 4 years of age, but may be delayed until the second decade of life. Etiology involves a mutation of the housekeeping hypoxanthine phosphoribosyltransferase 1 (HPRT1) gene that is located on the long arm of the X chromosome (Xq26.1)); Homo sapiens [Nguyen 2020]
- metabolism (Schistosoma mansoni parasite lacks the de novo purine biosynthetic pathway and depends entirely on the purine salvage pathway for the supply of purines. Hypoxanthine-guanine phosphoribosyltransferase (HGPRT) is a key enzyme of the purine salvage pathway); Schistosoma mansoni [Romanello 2019]
- metabolism (analysis of the molecular basis to understand the 6-oxopurine salvage in Trypansoma brucei); Trypanosoma brucei brucei [Teran 2016]
- metabolism (comparison of growth characteristics including intracellular protein levels, RNA content, and nucleotide pool sizes between the extreme halophile Halobacterium halobium and the moderate halophile Haloferax volcanii. The differences in the metabolism of purine bases and nucleosides and the sensitivity to purine analogs between the two halobacteria are reflected in differences in purine enzyme levels); Halobacterium salinarum, Haloferax volcanii [Stuer-Lauridsen 1998]
- metabolism (in Escherichia coli, the purine salvage pathway has two 6-oxopurine phosphoribosyltransferases (PRTs), xanthine-guanine PRT (EcXGPRT, EC 2.4.2.22) and hypoxanthine PRT (EcHPRT, EC 2.4.2.8). Escherichia coli can utilize both purine salvage and de novo pathways for the production of the nucleoside monophosphates required for incorporation into DNA and RNA. Escherichia coli is highly unusual in that it is one of only a few organisms that possess two distinct salvage enzymes for 6-oxopurine nucleoside monophosphate production); Escherichia coli [Eng 2016]
- metabolism (the enzyme is important in the purine metabolism pathways. Analysis and comparison of plasma and red blood cell hypoxanthine and inosine monophosphate concentrations and enzyme activities from bottlenose dolphins (Tursiops truncatus) and humans, overview. Hypoxanthine and inosine monophosphate concentrations are higher in plasma from dolphins than humans. Plasma hypoxanthine-guanine phosphoribosyltransferase (HGPRT) activity in dolphins suggests an elevated purine recycling rate, and a mechanism for avoiding accumulation of non-recyclable purines (xanthine and uric acid). Red blood cell concentrations of hypoxanthine, adenosine diphosphate, ATP, and guanosine triphosphate are lower in dolphins than in humans. Adenosine monophosphate and nicotinamide adenine dinucleotide concentrations are higher in dolphins. HGPRT activity in red blood cells is higher in humans than in dolphins. The lower concentrations of purine catabolism and recycling by-products in plasma from dolphins ca be beneficial in providing substrates for recovery of ATP-depletion during diving or vigorous swimming. The results suggest that purine salvage in dolphins could be a mechanism for delivering nucleotide precursors to tissues with high ATP and guanosine triphosphate requirements); Tursiops truncatus [Lopez-Cruz 2016]
- metabolism (the enzyme is important in the purine metabolism pathways. Analysis and comparison of plasma and red blood cell hypoxanthine and inosine monophosphate concentrations and enzyme activities from bottlenose dolphins (Tursiops truncatus) and humans, overview. Hypoxanthine and inosine monophosphate concentrations are higher in plasma from dolphins than humans. Red blood cell concentrations of hypoxanthine, adenosine diphosphate, ATP, and guanosine triphosphate are lower in dolphins than in humans. Adenosine monophosphate and nicotinamide adenine dinucleotide concentrations are higher in dolphins. HGPRT activity in red blood cells is higher in humans than in dolphins); Homo sapiens [Lopez-Cruz 2016]
- metabolism (the metabolism of the protozoan parasite Trypanosoma cruzi depends on the salvage of exogenous purines for nucleotide synthesis. In this context, TcHPRT plays a key role in the survival of trypanosomes in their hosts); Trypanosoma cruzi [Valsecchi 2016]
- physiological function (6-oxopurine phosphoribosyltransferase (PRT) is an enzyme central to the purine salvage pathway, whose activity is critical for the production of nucleotides GMP and IMP that are required for DNA/RNA synthesis within the protozoan parasite); Trypanosoma brucei brucei [Teran 2016]
- physiological function (HPRT is a housekeeping enzyme responsible for recycling purines, it regulates early developmental programming of dopamine neurons); Homo sapiens [Ceballos-Picot 2009]
- physiological function (having functional salvage pathway enzymes is important in the survival and functionality of mammalian cells. Salvage enzymes, such as HPRT, are known as common housekeeping genes, and are integral in several daily cellular functions regulating cell proliferation and cell cycle progression); Homo sapiens [Townsend 2018]
- physiological function (hypoxanthine is a key precursor salvaged for purine nucleotide synthesis in Plasmodium falciparum, and the most critical enzyme is hypoxanthine-guanine-xanthine phosphoribosyltransferase (HGXPRT) which catalyzes the freely reversible Mg2+-dependent conversion of 6-oxopurine bases to their respective nucleotides and diphosphate. The phosphoribosyl group is derived from 5-phospho-alpha-D-ribosyl 1-diphosphate (PRPP). The enzyme from malaria parasites (PfHGXPRT) is essential as hypoxanthine is the major precursor in purine metabolism); Plasmodium falciparum [Ducati 2017]
- physiological function (hypoxanthine-guanine phosphoribosyltransferase (HGPRT) catalyzes the formation of guanosine-5'-monophosphate from guanine and inosine-5'-monophosphate from hypoxanthine. It is the key enzyme in the purine salvage pathway, catalyzes the synthesis of inosine- or guanosine-5'-monophosphate via replacement of the 1-diphosphate group in phosphoribosyl diphosphate with a corresponding free nucleobase. Deletion of the HGPRT gene (DELTAhgprt) in the model organism Mycobacterium smegmatis confirms that this enzyme is not essential for Mycobacterium smegmatis' growth); Mycolicibacterium smegmatis [Knejzlik 2020]
- physiological function (hypoxanthine-guanine-(xanthine) phosphoribosyltransferases, HG(X)PRTs, catalyze the formation of the 6-oxopurine nucleoside monophosphates from a nucleobase and from 5'-phospho-alpha-D-ribosyl-1-diphosphate); Plasmodium falciparum [Spacek 2017]
- physiological function (hypoxanthine-guanine-(xanthine) phosphoribosyltransferases, HG(X)PRTs, catalyze the formation of the 6-oxopurine nucleoside monophosphates from a nucleobase and from 5'-phospho-alpha-D-ribosyl-1-pyrophosphate); Homo sapiens [Spacek 2017]
- physiological function (hypoxanthine-guanine-xanthine phosphoribosyltransference (HGXPRT) is a key enzyme in the purine salvage pathway of the malarial parasite, Plasmodium falciparum (Pf). It catalyses the conversion of hypoxanthine, guanine, and xanthine to their corresponding mononucleotides; IMP, GMP, and XMP, respectively); Plasmodium falciparum [Roy 2016]
- physiological function (production of enzyme-deficient human Coxsackievirus-induced pluripotent stem cells and human HUES11 embryonic stem cells using shRNA. Both cells show >99% enzyme knock-down and demonstrate markedly decreased expression of the purinergic P2Y1 receptor mRNA. In Coxsackievirus-induced cells, P2Y1 mRNA and protein down-regulation by hypoxanthine phosphoribosyltransferase knockdown is refractory to activation by the P2Y1 receptor agonist ATP and shows aberrant purinergic signaling, as reflected by marked deficiency of the transcription factor pCREB and constitutive activation of the MAP kinases phospho-ERK1/2. Moreover, hypoxanthine phosphoribosyltransferase-knockdown Coxsackievirus-induced cells also demonstrate marked reduction of phosphorylated beta-catenin); Homo sapiens [Mastrangelo 2012]
- physiological function (the Zobellia galactanivorans enzyme contains both HGPRT (N-terminal part) and AMPK (C-terminal part) domains. The N-terminal HGPRT module is involved in the purine salvage and converts hypoxanthine to inosine-5'-monophosphate (IMP) and guanine to guanosine-5'-monophosphate (GMP)); Zobellia galactanivorans [Acosta 2020]
- physiological function (the activity of hypoxanthine-guanine-[xanthine]-phosphoribosyltransferase, HG[X]PRT is essential for the growth of Plasmodium parasites); Plasmodium falciparum [Keough 2018]
- physiological function (the enzyme enables the reutilization of purine base adenine converting it to mononucleotide AMP, substrate for the synthesis of high-energy nucleotides); Homo sapiens, Rattus norvegicus [Baranowska-Bosiacka 2009]
- physiological function (the enzyme is involved in the specification and development of neurons, including dopaminergic neurons, as well as in the regulation of dopaminergic transcription factors, overview); Homo sapiens [Guibinga 2010]
- physiological function (the hypoxanthine phosphoribosyl transferase (TcHPRT) is a critical enzyme in Trypanosoma cruzi for the survival of the parasite. TcHPRT catalyzes the transfer of a mono phosphorylated ribose from phosphoribosyl diphosphate (PRPP) to the purine ring); Trypanosoma cruzi [Valsecchi 2016]
- physiological function (the purine salvage enzyme HGXPRT is essential for purine nucleotide and hence nucleic acid synthesis in the malaria parasite); Plasmodium falciparum [Keough 2009]
- physiological function (treatment of cells with guanosine and GMP results in statistically significant decreases in cell growth after 48 h and 72 h in the melanoma cell line C32 and in the U-87 glioma cell line. Presence of hypoxanthine blocks the antiproliferative effects. Hypoxanthine phosphoribosyltransferase-negative cell line C32-TG cells completely has lost the inhibitory response to guanine treatment. Hypoxanthine phosphoribosyltransferase silencing by siRNA is able to partially block the guanine-induced antiproliferative effects in U-87 glioma cell lines); Homo sapiens [Garozzo 2010]

References:
[Nagy 1977] Nagy, M.; Ribet, A.M. Purification and comparative study of adenine and guanine phosphoribosyltransferases from Schizosaccharomyces pombe (1977), Eur. J. Biochem., 77, 77-85.
[Montero 1991] Montero, C.; Llorente, P. Artemia purine phosphoribosyltransferases. Purification and characterization (1991), Biochem. J., 275, 327-334.
[Flaks 1963] Flaks, J.G. Nucleotide synthesis from 5-phosphoribosylpyrophosphate (1963), Methods Enzymol., 6, 136-158.
[Olsen 1978] Olsen, A.S.; Milman, G. Hypoxanthine phosphoribosyltransferase from Chinese hamster brain and human erythrocytes (1978), Methods Enzymol., 51, 543-549.
[Veres 1985] Veres, G.; Monostori, E.; Rasko, I. Purification and characterisation of chicken brain hypoxanthine-guanine phosphoribosyltransferase (1985), FEBS Lett., 184, 299-303.
[Ohe 1980] Ohe, T.; Watanabe, Y. Purification and properties of hypoxanthine phosphoribosyltransferase from Streptomyces cyanogenus (1980), Agric. Biol. Chem., 44, 1999-2006.
[Olsen 1974] Olsen, A.S.; Milman, G. Chinese hamster hypoxanthine-guanine phosphoribosyltransferase. Purification, structural, and catalytic properties (1974), J. Biol. Chem., 249, 4030-4037.
[Hughes 1975] Hughes, S.H.; Wahl, G.M.; Capecchi, M.R. Purification and characterization of mouse hypoxanthine-guanine phosphoribosyltransferase (1975), J. Biol. Chem., 250, 120-126.
[Olsen 1977] Olsen, A.S.; Milman, G. Human hypoxanthine phosphoribosyltransferase. Purification and properties (1977), Biochemistry, 16, 2501-2505.
[Dovey 1986] Dovey, H.F.; McKerrow, J.H.; Aldritt, S.M.; Wang, C.C. Purification and characterization of hypoxanthine-guanine phosphoribosyltransferase from Schistosoma mansoni. A potential target for chemotherapy (1986), J. Biol. Chem., 261, 944-948.
[Yuan 1990] Yuan, L.; Craig, S.P.; McKerrow, J.H.; Wang, C.C. The hypoxanthine-guanine phosphoribosyltransferase of Schistosoma mansoni. Further characterization and gene expression in Escherichia coli (1990), J. Biol. Chem., 265, 13528-13532.
[Jardim 1997] Jardim, A.; Ullman, B. The conserved serine-tyrosine dipeptide in Leishmania donovani hypoxanthine-guanine phosphoribosyltransferase is essential for catalytic activity (1997), J. Biol. Chem., 272, 8967-8973.
[Xu 1997] Xu, Y.; Eads, J.; Sacchettini, J.C.; Grubmeyer, C. Kinetic mechanism of human hypoxanthine-guanine phosphoribosyltransferase: rapid phosphoribosyl transfer chemistry (1997), Biochemistry, 36, 3700-3712.
[Munagala 1998a] Munagala, N.R.; Chin, M.S.; Wang, C.C. Steady-state kinetics of the hypoxanthine-guanine-xanthine phosphoribosyltransferase from Tritrichomonas foetus: the role of threonine-47 (1998), Biochemistry, 37, 4045-4051.
[Doyle 1998] Doyle, P.S.; Kanaani, J.; Wang, C.C. Hypoxanthine, guanine, xanthine phosphoribosyltransferase activity in Cryptosporidium parvum (1998), Exp. Parasitol., 89, 9-15.
[Munagala 1998b] Munagala, N.R.; Wang, C.C. Altering the purine specificity of hypoxanthine-guanine-xanthine phosphoribosyltransferase from Tritrichomonas foetus by structure-based point mutations in the enzyme protein (1998), Biochemistry, 37, 16612-16619.
[Keough 1999] Keough, D.T.; Ng, A.L.; Winzor, D.J.; Emmerson, B.T.; de Jersey, J. Purification and characterization of Plasmodium falciparum hypoxanthine-guanine-xanthine phosphoribosyltransferase and comparison with the human enzyme (1999), Mol. Biochem. Parasitol., 98, 29-41.
[Sujay Subbayya 2000] Sujay Subbayya, I.N.; Sukumaran, S.; Shivashankar, K.; Balaram, H. Unusual substrate specificity of a chimeric hypoxanthine-guanine phosphoribosyltransferase containing segments from the Plasmodium falciparum and human enzymes (2000), Biochem. Biophys. Res. Commun., 272, 596-602.
[Lee 2001] Lee, C.C.; Medrano, F.J.; Craig, S.P., 3rd; Eakin, A.E. Investigation of the functional role of active site loop II in a hypoxanthine phosphoribosyltransferase (2001), Biochim. Biophys. Acta, 1537, 63-70.
[Medrano 2003] Medrano, F.J.; Wenck, M.A.; Eakin, A.E.; Craig, S.P., 3rd Functional roles for amino acids in active site loop II of a hypoxanthine phosphoribosyltransferase (2003), Biochim. Biophys. Acta, 1650, 105-116.
[Raman 2005] Raman, J.; Ashok, C.S.; Subbayya, S.I.; Anand, R.P.; Selvi, S.T.; Balaram, H. Plasmodium falciparum hypoxanthine guanine phosphoribosyltransferase. Stability studies on the product-activated enzyme (2005), FEBS J., 272, 1900-1911.
[Chen 2003] Chen, Q.; You, D.; Hu, M.; Gu, X.; Luo, M.; Lu, S. Cloning, purification, and characterization of thermostable hypoxanthine-guanine phosphoribosyltransferase from Thermoanaerobacter tengcongensis (2003), Protein Expr. Purif., 32, 239-245.
[Mbewe 2007] Mbewe, B.; Chibale, K.; McIntosh, D.B. Purification of human malaria parasite hypoxanthine guanine xanthine phosphoribosyltransferase (HGXPRT) using immobilized Reactive Red 120 (2007), Protein Expr. Purif., 52, 153-158.
[Ea 2009] Ea, H.K.; Bardin, T.; Jinnah, H.A.; Aral, B.; Liote, F.; Ceballos-Picot, I. Severe gouty arthritis and mild neurologic symptoms due to F199C, a newly identified variant of the hypoxanthine guanine phosphoribosyltransferase (2009), Arthritis Rheum., 60, 2201-2204.
[Ceballos-Picot 2009] Ceballos-Picot, I.; Mockel, L.; Potier, M.C.; Dauphinot, L.; Shirley, T.L.; Torero-Ibad, R.; Fuchs, J.; Jinnah, H.A. Hypoxanthine-guanine phosphoribosyl transferase regulates early developmental programming of dopamine neurons: implications for Lesch-Nyhan disease pathogenesis (2009), Hum. Mol. Genet., 18, 2317-2327.
[Bertelli 2009] Bertelli, M.; Alushi, B.; Veicsteinas, A.; Jinnah, H.A.; Micheli, V. Gene expression and mRNA editing of serotonin receptor 2C in brains of HPRT gene knock-out mice, an animal model of Lesch-Nyhan disease (2009), J. Clin. Neurosci., 16, 1061-1063.
[Keough 2009] Keough, D.T.; Hockova, D.; Holy, A.; Naesens, L.M.; Skinner-Adams, T.S.; Jersey, J.; Guddat, L.W. Inhibition of hypoxanthine-guanine phosphoribosyltransferase by acyclic nucleoside phosphonates: a new class of antimalarial therapeutics (2009), J. Med. Chem., 52, 4391-4399.
[Guibinga 2010] Guibinga, G.H.; Hsu, S.; Friedmann, T. Deficiency of the housekeeping gene hypoxanthine-guanine phosphoribosyltransferase (HPRT) dysregulates neurogenesis (2010), Mol. Ther., 18, 54-62.
[Biazus 2009] Biazus, G.; Schneider, C.Z.; Palma, M.S.; Basso, L.A.; Santos, D.S. Hypoxanthine-guanine phosphoribosyltransferase from Mycobacterium tuberculosis H37Rv: cloning, expression, and biochemical characterization (2009), Protein Expr. Purif., 66, 185-190.
[Baranowska-Bosiacka 2009] Baranowska-Bosiacka, I.; Dziedziejko, V.; Safranow, K.; Gutowska, I.; Marchlewicz, M.; Dolegowska, B.; Rac, M.E.; Wiszniewska, B.; Chlubek, D. Inhibition of erythrocyte phosphoribosyltransferases (APRT and HPRT) by Pb2+: a potential mechanism of lead toxicity (2009), Toxicology, 259, 77-83.
[Garozzo 2010] Garozzo, R.; Sortino, M.A.; Vancheri, C.; Condorelli, D.F. Antiproliferative effects induced by guanine-based purines require hypoxanthine-guanine phosphoribosyltransferase activity (2010), Biol. Chem., 391, 1079-1089.
[Mastrangelo 2012] Mastrangelo, L.; Kim, J.E.; Miyanohara, A.; Kang, T.H.; Friedmann, T. Purinergic signaling in human pluripotent stem cells is regulated by the housekeeping gene encoding hypoxanthine guanine phosphoribosyltransferase (2012), Proc. Natl. Acad. Sci. USA, 109, 3377-3382.
[Bowen 1996] Bowen, T.L.; Lin, W.C.; Whitman, W.B. Characterization of guanine and hypoxanthine phosphoribosyltransferases in Methanococcus voltae (1996), J. Bacteriol., 178, 2521-2526.
[Stuer-Lauridsen 1998] Stuer-Lauridsen, B.; Nygaard, P. Purine salvage in two halophilic archaea: characterization of salvage pathways and isolation of mutants resistant to purine analogs (1998), J. Bacteriol., 180, 457-463.
[Kang 2013] Kang, T.H.; Park, Y.; Bader, J.S.; Friedmann, T. The housekeeping gene hypoxanthine guanine phosphoribosyltransferase (HPRT) regulates multiple developmental and metabolic pathways of murine embryonic stem cell neuronal differentiation (2013), PLoS ONE, 8, e74967.
[Keough 2018] Keough, D.T.; Rejman, D.; Pohl, R.; Zbornikova, E.; Hockova, D.; Croll, T.; Edstein, M.D.; Birrell, G.W.; Chavchich, M.; Naesens, L.M.J.; Pierens, G.K.; Brereton, I.M.; Guddat, L.W. Design of Plasmodium vivax hypoxanthine-guanine phosphoribosyltransferase inhibitors as potential antimalarial therapeutics (2018), ACS Chem. Biol., 13, 82-90 .
[Ducati 2017] Ducati, R.G.; Firestone, R.S.; Schramm, V.L. Kinetic isotope effects and transition state structure for hypoxanthine-guanine-xanthine phosphoribosyltransferase from Plasmodium falciparum (2017), Biochemistry, 56, 6368-6376 .
[Valsecchi 2016] Valsecchi, W.M.; Cousido-Siah, A.; Defelipe, L.A.; Mitschler, A.; Podjarny, A.; Santos, J.; Delfino, J.M. The role of the C-terminal region on the oligomeric state and enzymatic activity of Trypanosoma cruzi hypoxanthine phosphoribosyl transferase (2016), Biochim. Biophys. Acta, 1864, 655-666 .
[Eng 2017] Eng, W.S.; Keough, D.T.; Hockova, D.; Winzor, D.J.; Guddat, L.W. Oligomeric state of hypoxanthine-guanine phosphoribosyltransferase from Mycobacterium tuberculosis (2017), Biochimie, 135, 6-14 .
[Eng 2016] Eng, W.; Hockova, D.; Spacek, P.; Baszczynski, O.; Janeba, Z.; Naesens, L.; Keough, D.; Guddat, L. Crystal structures of acyclic nucleoside phosphonates in complex with Escherichia coli hypoxanthine phosphoribosyltransferase (2016), ChemistrySelect, 1, 6267-6276 .
[Acosta 2020] Acosta, J.; Del Arco, J.; Del Pozo, M.L.; Herrera-Tapias, B.; Clemente-Suarez, V.J.; Berenguer, J.; Hidalgo, A.; Fernandez-Lucas, J. Hypoxanthine-guanine phosphoribosyltransferase/adenylate kinase from Zobellia galactanivorans a bifunctional catalyst for the synthesis of nucleoside-5-mono-, di- and triphosphates (2020), Front. Bioeng. Biotechnol., 8, 677 .
[Lopez-Cruz 2016] Lopez-Cruz, R.I.; Crocker, D.E.; Gaxiola-Robles, R.; Bernal, J.A.; Real-Valle, R.A.; Lugo-Lugo, O.; Zenteno-Savin, T. Plasma hypoxanthine-guanine phosphoribosyl transferase activity in bottlenose dolphins contributes to avoiding accumulation of non-recyclable purines (2016), Front. Physiol., 7, 213 .
[Knejzlik 2020] Knejzlik, Z.; Herkommerova, K.; Hockova, D.; Pichova, I. Hypoxanthine-guanine phosphoribosyltransferase is dispensable for Mycobacterium smegmatis viability (2020), J. Bacteriol., 202, e00710-19 .
[Spacek 2017] Spacek, P.; Keough, D.T.; Chavchich, M.; Dracinsky, M.; Janeba, Z.; Naesens, L.; Edstein, M.D.; Guddat, L.W.; Hockova, D. Synthesis and evaluation of asymmetric acyclic nucleoside bisphosphonates as inhibitors of Plasmodium falciparum and human hypoxanthine-guanine-(xanthine) phosphoribosyltransferase (2017), J. Med. Chem., 60, 7539-7554 .
[Romanello 2019] Romanello, L.; Zeraik, A.E.; de Freitas Fernandes, A.; Torini, J.R.; Bird, L.E.; Nettleship, J.E.; Rada, H.; Reddivari, Y.; Owens, R.J.; Serrao, V.H.B.; DeMarco, R.; Brandao-Neto, J.; Pereira, H.D. In vitro and in vivo characterization of the multiple isoforms of Schistosoma mansoni hypoxanthine-guanine phosphoribosyltransferases (2019), Mol. Biochem. Parasitol., 229, 24-34 .
[Townsend 2018] Townsend, M.H.; Felsted, A.M.; Burrup, W.; Robison, R.A.; O'Neill, K.L. Examination of hypoxanthine guanine phosphoribosyltransferase as a biomarker for colorectal cancer patients (2018), Mol. Cell. Oncol., 5, e1481810 .
[Nguyen 2020] Nguyen, K.V.; Naviaux, R.K.; Nyhan, W.L. Lesch-Nyhan disease I. Construction of expression vectors for hypoxanthine-guanine phosphoribosyltransferase (HGprt) enzyme and amyloid precursor protein (APP) (2020), Nucleosides Nucleotides Nucleic Acids, 39, 905-922 .
[Roy 2016] Roy, S.; Karmakar, T.; Nagappa, L.K.; Prahlada Rao, V.S.; Balasubramanian, S.; Balaram, H. Role of W181 in modulating kinetic properties of Plasmodium falciparum hypoxanthine guanine xanthine phosphoribosyltransferase (2016), Proteins, 84, 1658-1669 .
[Teran 2016] Teran, D.; Hockova, D.; Cesnek, M.; Zikova, A.; Naesens, L.; Keough, D.T.; Guddat, L.W. Crystal structures and inhibition of Trypanosoma brucei hypoxanthine-guanine phosphoribosyltransferase (2016), Sci. Rep., 6, 35894 .